Left side:
- (9Z,12Z)-octadecadienoate [linoleate]: CHEBI:30245; formula C18H31O2, charge -1; SMILES CCCCC/C=C\C/C=C\CCCCCCCC(=O)[O-]
- AH2 [hydrogen donor]: CHEBI:17499; formula H2R, charge 0; SMILES [H]*[H]
- O2 [dioxygen]: CHEBI:15379; formula O2, charge 0; SMILES O=O
Right side:
- (9S)-hydroxy-(10E,12Z)-octadecadienoate [9(S)-HODE(1−)]: CHEBI:77852; formula C18H31O3, charge -1; SMILES CCCCC/C=C\C=C\[C@@H](O)CCCCCCCC(=O)[O-]
- A [hydrogen acceptor]: CHEBI:13193; formula R, charge 0; SMILES *
- H2O [water]: CHEBI:15377; formula H2O, charge 0; SMILES O
Reaction SMILES (left to right): CCCCC/C=C\C/C=C\CCCCCCCC(=O)[O-].[H]*[H].O=O>>CCCCC/C=C\C=C\[C@@H](O)CCCCCCCC(=O)[O-].*.[H]O[H]
Status: approved, chemically balanced.

Enzymes curated in Swiss-Prot (17 proteins, 11 organisms):
- Ovis aries (Sheep): PTGS1, Prostaglandin G/H synthase 1 (P05979; physiological direction left-to-right; experimental; PMID:9448728); PTGS2, Prostaglandin G/H synthase 2 (P79208; physiological direction left-to-right; experimental; PMID:9448728)
- Bos taurus (Bovine): PTGS1, Prostaglandin G/H synthase 1 (O62664; physiological direction left-to-right; by similarity); PTGS2, Prostaglandin G/H synthase 2 (O62698; physiological direction left-to-right; by similarity)
- Canis lupus familiaris (Dog) (Canis familiaris): PTGS1, Prostaglandin G/H synthase 1 (Q8HZR1; physiological direction left-to-right; by similarity)
- Cavia porcellus (Guinea pig): PTGS2, Prostaglandin G/H synthase 2 (P70682; physiological direction left-to-right; by similarity)
- Equus caballus (Horse): PTGS2, Prostaglandin G/H synthase 2 (O19183; physiological direction left-to-right; by similarity)
- Gallus gallus (Chicken): PTGS2, Prostaglandin G/H synthase 2 (P27607; physiological direction left-to-right; by similarity)
- Homo sapiens (Human): PTGS1, Prostaglandin G/H synthase 1 (P23219; physiological direction left-to-right; by similarity); PTGS2, Prostaglandin G/H synthase 2 (P35354; physiological direction left-to-right; by similarity)
- Mus musculus (Mouse): Ptgs1, Prostaglandin G/H synthase 1 (P22437; physiological direction left-to-right; by similarity); Ptgs2, Prostaglandin G/H synthase 2 (Q05769; physiological direction left-to-right; by similarity)
- Neogale vison (American mink) (Mustela vison): PTGS2, Prostaglandin G/H synthase 2 (O62725; physiological direction left-to-right; by similarity)
- Oryctolagus cuniculus (Rabbit): PTGS2, Prostaglandin G/H synthase 2 (O02768; physiological direction left-to-right; by similarity); PTGS1, Prostaglandin G/H synthase 1 (O97554; physiological direction left-to-right; by similarity)
- Rattus norvegicus (Rat): Ptgs2, Prostaglandin G/H synthase 2 (P35355; physiological direction left-to-right; by similarity); Ptgs1, Prostaglandin G/H synthase 1 (Q63921; physiological direction left-to-right; by similarity)

Literature: PMID:9448728

These participants make up RHEA:75459: (9Z,12Z)-octadecadienoate + AH2 + O2 = (9S)-hydroxy-(10E,12Z)-octadecadienoate + A + H2O
Specific form of: (9Z,12Z)-octadecadienoate + AH2 + O2 = 9-hydroxy-(10E,12Z)-octadecadienoate + A + H2O (RHEA:50864)
